mitogen-activated protein kinase 6
KEGG ortholog K14512
Symbol: MPK6
EC: 2.7.11.24

Pathways:
* MAPK signaling pathway - plant (map04016)
* Plant hormone signal transduction (map04075)
* Plant-pathogen interaction (map04626)

Functional classification:
* KEGG Orthology (KO) > Brite Hierarchies > Protein families: metabolism > Protein kinases
* Enzymes > 2. Transferases > 2.7  Transferring phosphorus-containing groups > 2.7.11  Protein-serine/threonine kinases > 2.7.11.24  mitogen-activated protein kinase
* Protein kinases > Serine/threonine kinases: CMGC group > MAPK family [OT]

Genes in model organisms:
* Arabidopsis thaliana (thale cress): MPK6, MPK10
* Oryza sativa japonica (Japanese rice): MAPK6

Cross-references:
* GO: 0004707

References:
* Ouaked F et al. A MAPK pathway mediates ethylene signaling in plants. EMBO J 22:1282-8 (2003) doi:10.1093/emboj/cdg131
